Curated chemical-gene interactions, Comparative Toxicogenomics Database
Organism: organism not stated

Interactions in context:
- CYP2C8 protein affects the metabolism of the compound (PMID 16042675)
- CYP3A4 protein affects the metabolism of the compound (PMID 16042675)

Compound: repaglinide (MeSH C072379)
